Reaction: NAD+ + Reduced FMN <-> NADH + H+ + Riboflavin-5-phosphate (SABIO-RK)

Acinetobacter baylyi: flavin reductase (NADH) (EC 1.5.1.36), tgnA (Q6F9F5). Source: Elucidation of the trigonelline degradation pathway reveals previously undescribed enzymes and metabolites (PMID 29686076).
  NADH + Riboflavin-5-phosphate + H+ => Reduced FMN + NAD+; rate law Michaelis-Menten; recombinant; 25 °C; Km(NADH) 7.4e-05 ± 1.4e-05 M, concentration(NADH) 0 to 0.00035 M, kcat/Km(NADH) 9.7e+05 M^-1 s^-1, concentration(Riboflavin-5-phosphate) 8e-05 M, concentration(N-Methylnicotinate) 0.0003 M, kcat 72 ± 4 s^-1
  NADH + H+ + Riboflavin-5-phosphate => NAD+ + Reduced FMN; rate law Hill Cooperativity; recombinant; 25 °C; Hill coefficient(N-Methylnicotinate) 1.8 ± 0.2, S_half(N-Methylnicotinate) 1.3e-05 ± 1e-06 M, Vmax 65 ± 2 s^-1, concentration(N-Methylnicotinate) 0 to 0.0003 M, concentration(NADH) 0.0003 M, concentration(Riboflavin-5-phosphate) 8e-05 M
  Riboflavin-5-phosphate + H+ + NADH => NAD+ + Reduced FMN; rate law Hill Cooperativity; recombinant; 25 °C; S_half(Riboflavin-5-phosphate) 8e-06 ± 1e-06 M, concentration(Riboflavin-5-phosphate) 0 to 0.0001 M, Vmax 75 ± 1 s^-1, Hill coefficient(Riboflavin-5-phosphate) 1.36 ± 0.1, concentration(N-Methylnicotinate) 0.0003 M, concentration(NADH) 0.0003 M
Bacillus subtilis: flavin reductase (NADPH) (EC 1.5.1.30), azr (O07529). Source: Characterization of a thermostable NADPH:FMN oxidoreductase from the mesophilic bacterium Bacillus subtilis (PMID 16752898).
  Riboflavin-5-phosphate + H+ + NADH => Reduced FMN + NAD+; rate law Nonlinear bisubstrate Michaelis-Menten; recombinant; pH 7.5, 37 °C; concentration(Riboflavin-5-phosphate) 1e-05 M, Km(NADH) 0.00065 M, concentration(NADH) 0 to 0.00025 M, kcat 0.7 s^-1, concentration(unknown compound) 4e-06 M
Bacillus subtilis: FMN reductase [NAD(P)H] (EC 1.5.1.39), nfrA2 (P94424). Source: Structure and function of YcnD from Bacillus subtilis, a flavin-containing oxidoreductase (PMID 16229462).
  Riboflavin-5-phosphate + NADH + H+ => Reduced FMN + NAD+; rate law Michaelis-Menten; recombinant; pH 8, 25 °C; concentration(NADH) 0 to 0.0002 M, concentration(unknown compound) 4e-05 M, Km(NADH) 6.4e-06 M
Bacillus thermoglucosidasius: phenol 2-monooxygenase (EC 1.14.13.7).
  Riboflavin-5-phosphate + NADH + H+ => Reduced FMN + NAD+; rate law Michaelis-Menten; recombinant; pH 7, 53 °C; kcat/Km(Riboflavin-5-phosphate) 5.2e+07 M^-1 s^-1, Km(Riboflavin-5-phosphate) 5.4e-06 M, kcat 279 s^-1
Bacillus thermoglucosidasius: phenol 2-monooxygenase (EC 1.14.13.7), pheA2 (Q9LAG2). Source: Phenol hydroxylase from Bacillus thermoglucosidasius A7, a two-protein component monooxygenase with a dual role for FAD (PMID 12968028).
  NADH + H+ + Riboflavin-5-phosphate => NAD+ + Reduced FMN; rate law Michaelis-Menten; recombinant; pH 7, 25 °C; concentration(NADH) 0.0002 M, kcat/Km(Riboflavin-5-phosphate) 3.27e+07 M^-1 s^-1, kcat 180 s^-1, Km(Riboflavin-5-phosphate) 5.5e-06 M
Escherichia coli: With NAD(+) or NADP(+) as acceptor (EC 1.5.1), hpaC (Q57501). Source: Functional analysis of the small component of the 4-hydroxyphenylacetate 3-monooxygenase of Escherichia coli W: a prototype of a new Flavin:NAD(P)H reductase subfamily (PMID 10633095).
  Riboflavin-5-phosphate + NADH + H+ => NAD+ + Reduced FMN; recombinant; pH 7.8, 22 °C; Km(NADH) 4e-05 M, concentration(Riboflavin-5-phosphate) 6e-05 M, Vmax 0.001167 mol s^-1 g^-1, Km(Riboflavin-5-phosphate) 2.1e-06 M, concentration(NADH) 0.00015 M
Paracoccus denitrificans: FMN reductase [NAD(P)H] (EC 1.5.1.39), ferA (P84468). Source: Isolation and biochemical characterization of two soluble iron(III) reductases from Paracoccus denitrificans (PMID 14728682).
  Riboflavin-5-phosphate + H+ + NADH => NAD+ + Reduced FMN; rate law Sequential Bi Bi; pH 7.4, 30 °C; kcat 28 ± 6 s^-1, Km(NADH) 1.1e-05 ± 5e-06 M, concentration(NADH) 5e-06 to 3e-05 M, concentration(Riboflavin-5-phosphate) 1e-06 to 2e-05 M, concentration(unknown compound) 0.0002 mg/ml
  NADH + Riboflavin-5-phosphate + H+ => NAD+ + Reduced FMN; rate law Sequential Bi Bi; pH 7.4, 30 °C; concentration(unknown compound) 0.0002 mg/ml, Km(NADH) 2e-05 ± 8e-06 M, kcat 28 ± 6 s^-1
Pseudomonas sp.: With NADH or NADPH as one donor, and incorporation of one atom of oxygen (EC 1.14.13), O50215. Source: Biochemical characterization of StyAB from Pseudomonas sp. strain VLB120 as a two-component flavin-diffusible monooxygenase (PMID 15292130).
  H+ + Riboflavin-5-phosphate + NADH => Reduced FMN + NAD+; rate law Michaelis-Menten; recombinant; pH 7.2, 30 °C; kcat/Km(Riboflavin-5-phosphate) 6.78e+06 M^-1 s^-1, concentration(Riboflavin-5-phosphate) 0 to 0.0002 M, concentration(NADH) 0.0002 M, concentration(unknown compound) 0.0007 mg/ml, Km(Riboflavin-5-phosphate) 7.1e-06 ± 7e-07 M, kcat 48 s^-1
  H+ + NADH + Riboflavin-5-phosphate => Reduced FMN + NAD+; rate law Michaelis-Menten; pH 7.2, 30 °C; kcat/Km(Riboflavin-5-phosphate) 6.78e+06 M^-1 s^-1, kcat 48 s^-1, Km(Riboflavin-5-phosphate) 7e-06 ± 5e-07 M, concentration(unknown compound) 0.08 mg/ml, concentration(Riboflavin-5-phosphate) 0 to 0.0002 M, concentration(NADH) 0.0002 M
  H+ + Riboflavin-5-phosphate + NADH => NAD+ + Reduced FMN; rate law Michaelis-Menten; recombinant; pH 7.2, 30 °C; Km(NADH) 2.106e-05 ± 2.6e-06 M, concentration(unknown compound) 0.0007 mg/ml, concentration(Riboflavin-5-phosphate) 0.0002 M, concentration(NADH) 0 to 0.0002 M, kcat 60 s^-1, kcat/Km(NADH) 2.84e+06 M^-1 s^-1
  H+ + NADH + Riboflavin-5-phosphate => Reduced FMN + NAD+; rate law Michaelis-Menten; pH 7.2, 30 °C; Km(NADH) 2.5e-05 ± 2e-06 M, kcat/Km(NADH) 2.84e+06 M^-1 s^-1, concentration(unknown compound) 0.08 mg/ml, concentration(NADH) 0 to 0.0002 M, concentration(Riboflavin-5-phosphate) 0.0002 M, kcat 60 s^-1
Thermus thermophilus: With NAD(+) or NADP(+) as acceptor (EC 1.5.1).
  H+ + Riboflavin-5-phosphate + NADH => Reduced FMN + NAD+; recombinant; pH 7, 30 °C; concentration(NADH) 0.0002 M, concentration(unknown compound) 0.0005 mg/ml, concentration(Riboflavin-5-phosphate) 0 to 0.0001 M, kcat 2.7 s^-1, Km(Riboflavin-5-phosphate) 3.96e-05 M